Solamargine induces apoptosis and ferroptosis through the ROS/p38 MAPK signalling pathway in intrahepatic cholangiocarcinoma
Solamargine induces apoptosis and ferroptosis through the ROS/p38 MAPK signalling pathway in intrahepatic cholangiocarcinoma. Xiang Wang, et al. Sci Rep. 2026;16(NA). PMC13280501, F9

Graphical summary of the mechanism by which solamargine induces apoptosis and ferroptosis via the ROS/p38 MAPK signaling pathway in ICC

Possible Homo sapiens genes, matched automatically to the figure's text: AIMP2, XK, NLRP1, MAPK1, MAPK3, MAPK11, MAPK12, MAPK13, MAPK14, MAPK8, MAPK9, MAPK10, CRK, GRAP2, AHSA1, POLDIP2
